iECDH1ME8569_1439: Biomass and maintenance functions
Organism: Escherichia coli DH1
4 reactions and 2 genes.
The model file names no subsystems; reactions are grouped by the subsystem or pathway that their identifiers have in BiGG, VMH, KEGG or MetaCyc, so a group may be only a fragment of its pathway.

reaction | equation | compartment | EC | gene rule | PMID
BIOMASS_Ec_iJO1366_WT_53p95M: E. coli biomass objective function (iJO1366) - WT - with 53.95 GAM estimate | 0.000223 10-Formyltetrahydrofolate [cytosol] + 0.000223 2-Demethylmenaquinol 8 [cytosol] + 2.5e-05 [2Fe-2S] iron-sulfur cluster [cytosol] + 0.000248 [4Fe-4S] iron-sulfur cluster [cytosol] + 0.000223 5-Methyltetrahydrofolate [cytosol] + 0.000279 Acetyl-CoA [cytosol] + 0.000223 Adenosylcobalamin [cytosol] + 0.499149 L-Alanine [cytosol] + 0.000223 S-Adenosyl-L-methionine [cytosol] + 0.28742 L-Arginine [cytosol] + 0.234232 L-Asparagine [cytosol] + 0.234232 L-Aspartate [cytosol] + 54.12 ATP [cytosol] + 0.000116 Bis-molybdopterin guanine dinucleotide [cytosol] + 2e-06 Biotin [cytosol] + 0.004952 Calcium [cytosol] + 0.000223 Chorismate [cytosol] + 0.004952 Chloride [cytosol] + 0.002944 Cardiolipin (tetrahexadecanoyl, n-C16:0) [periplasm] + 0.00229 Cardiolipin (tetrahexadec-9-enoyl, n-C16:1) [periplasm] + 0.00118 Cardiolipin (tetraoctadec-11-enoyl, n-C18:1) [periplasm] + 0.000168 Coenzyme A [cytosol] + 2.4e-05 Co2+ [cytosol] + 0.008151 Core oligosaccharide lipid A [extracellular space] + 0.129799 CTP [cytosol] + 0.000674 Copper [cytosol] + 0.088988 L-Cysteine [cytosol] + 0.024805 DATP [cytosol] + 0.025612 DCTP [cytosol] + 0.025612 DGTP [cytosol] + 0.024805 DTTP [cytosol] + 0.000223 Enterochelin [cytosol] + 0.000223 Flavin adenine dinucleotide oxidized [cytosol] + 0.006388 Fe2+ [cytosol] + 0.007428 Iron (Fe3+) [cytosol] + 0.255712 L-Glutamine [cytosol] + 0.255712 L-Glutamate [cytosol] + 0.595297 Glycine [cytosol] + 0.154187 Glycogen [cytosol] + 0.000223 Reduced glutathione [cytosol] + 0.209121 GTP [cytosol] + 48.7529 H2O [cytosol] + 0.000223 Heme O [cytosol] + 0.092056 L-Histidine [cytosol] + 0.282306 L-Isoleucine [cytosol] + 0.18569 Potassium [cytosol] + 0.437778 L-Leucine [cytosol] + 3e-06 Lipoate (protein bound) [cytosol] + 0.333448 L-Lysine [cytosol] + 3.1e-05 Malonyl CoA [cytosol] + 0.149336 L-Methionine [cytosol] + 0.008253 Magnesium [cytosol] + 0.000223 5,10-Methylenetetrahydrofolate [cytosol] + 0.000658 Manganese [cytosol] + 7e-06 Molybdate [cytosol] + 7e-06 Molybdopterin cytosine dinucleotide [cytosol] + 7e-06 Molybdopterin guanine dinucleotide [cytosol] + 0.000223 Menaquinol 8 [cytosol] + 0.001345 Two linked disacharide tripeptide murein units (uncrosslinked, middle of chain) [periplasm] + 0.000605 Two disacharide linked murein units, tripeptide crosslinked tetrapeptide (A2pm->D-ala) (middle of chain) [periplasm] + 0.005381 Two linked disacharide tetrapeptide murein units (uncrosslinked, middle of chain) [periplasm] + 0.005448 Two disacharide linked murein units, tetrapeptide corsslinked tetrapeptide (A2pm->D-ala) (middle of chain) [periplasm] + 0.000673 Three disacharide linked murein units (tetrapeptide crosslinked tetrapeptide (A2pm->D-ala) & tetrapeptide corsslinked tetrapeptide (A2pm->D-ala)) (middle of chain) [periplasm] + 0.001787 Nicotinamide adenine dinucleotide [cytosol] + 4.5e-05 Nicotinamide adenine dinucleotide - reduced [cytosol] + 0.000112 Nicotinamide adenine dinucleotide phosphate [cytosol] + 0.000335 Nicotinamide adenine dinucleotide phosphate - reduced [cytosol] + 0.012379 Ammonium [cytosol] + 0.000307 Nickel [cytosol] + 0.012366 Phosphatidylethanolamine (dihexadecanoyl, n-C16:0) [cytosol] + 0.031798 Phosphatidylethanolamine (dihexadecanoyl, n-C16:0) [periplasm] + 0.009618 Phosphatidylethanolamine (dihexadec-9enoyl, n-C16:1) [cytosol] + 0.024732 Phosphatidylethanolamine (dihexadec-9enoyl, n-C16:1) [periplasm] + 0.004957 Phosphatidylethanolamine (dioctadec-11-enoyl, n-C18:1) [cytosol] + 0.012747 Phosphatidylethanolamine (dioctadec-11-enoyl, n-C18:1) [periplasm] + 0.005707 Phosphatidylglycerol (dihexadecanoyl, n-C16:0) [cytosol] + 0.004892 Phosphatidylglycerol (dihexadecanoyl, n-C16:0) [periplasm] + 0.004439 Phosphatidylglycerol (dihexadec-9-enoyl, n-C16:1) [cytosol] + 0.003805 Phosphatidylglycerol (dihexadec-9-enoyl, n-C16:1) [periplasm] + 0.002288 Phosphatidylglycerol (dioctadec-11-enoyl, n-C18:1) [cytosol] + 0.001961 Phosphatidylglycerol (dioctadec-11-enoyl, n-C18:1) [periplasm] + 0.180021 L-Phenylalanine [cytosol] + 0.000223 Protoheme [cytosol] + 0.214798 L-Proline [cytosol] + 0.03327 Putrescine [cytosol] + 0.000223 Pyridoxal 5'-phosphate [cytosol] + 0.000223 Ubiquinol-8 [cytosol] + 0.000223 Riboflavin [cytosol] + 0.209684 L-Serine [cytosol] + 0.000223 Siroheme [cytosol] + 0.004126 Sulfate [cytosol] + 0.006744 Spermidine [cytosol] + 9.8e-05 Succinyl-CoA [cytosol] + 0.000223 5,6,7,8-Tetrahydrofolate [cytosol] + 0.000223 Thiamine diphosphate [cytosol] + 0.246506 L-Threonine [cytosol] + 0.055234 L-Tryptophan [cytosol] + 0.133993 L-Tyrosine [cytosol] + 5.5e-05 Undecaprenyl diphosphate [cytosol] + 0.140101 UTP [cytosol] + 0.411184 L-Valine [cytosol] + 0.000324 Zinc [cytosol] => 53.95 ADP [cytosol] + 53.95 H+ [cytosol] + 53.9459 Phosphate [cytosol] + 0.749831 Diphosphate [cytosol] | several | - | - | -
BIOMASS_Ec_iJO1366_core_53p95M: E. coli biomass objective function (iJO1366) - core - with 53.95 GAM estimate | 0.000223 10-Formyltetrahydrofolate [cytosol] + 2.6e-05 [2Fe-2S] iron-sulfur cluster [cytosol] + 0.000223 2-Octaprenyl-6-hydroxyphenol [cytosol] + 0.00026 [4Fe-4S] iron-sulfur cluster [cytosol] + 0.513689 L-Alanine [cytosol] + 0.000223 S-Adenosyl-L-methionine [cytosol] + 0.295792 L-Arginine [cytosol] + 0.241055 L-Asparagine [cytosol] + 0.241055 L-Aspartate [cytosol] + 54.1248 ATP [cytosol] + 0.000122 Bis-molybdopterin guanine dinucleotide [cytosol] + 2e-06 Biotin [cytosol] + 0.005205 Calcium [cytosol] + 0.005205 Chloride [cytosol] + 0.000576 Coenzyme A [cytosol] + 2.5e-05 Co2+ [cytosol] + 0.133508 CTP [cytosol] + 0.000709 Copper [cytosol] + 0.09158 L-Cysteine [cytosol] + 0.026166 DATP [cytosol] + 0.027017 DCTP [cytosol] + 0.027017 DGTP [cytosol] + 0.026166 DTTP [cytosol] + 0.000223 Flavin adenine dinucleotide oxidized [cytosol] + 0.006715 Fe2+ [cytosol] + 0.007808 Iron (Fe3+) [cytosol] + 0.26316 L-Glutamine [cytosol] + 0.26316 L-Glutamate [cytosol] + 0.612638 Glycine [cytosol] + 0.215096 GTP [cytosol] + 48.6015 H2O [cytosol] + 0.094738 L-Histidine [cytosol] + 0.290529 L-Isoleucine [cytosol] + 0.195193 Potassium [cytosol] + 0.019456 KDO(2)-lipid IV(A) [extracellular space] + 0.450531 L-Leucine [cytosol] + 0.343161 L-Lysine [cytosol] + 0.153686 L-Methionine [cytosol] + 0.008675 Magnesium [cytosol] + 0.000223 5,10-Methylenetetrahydrofolate [cytosol] + 0.000691 Manganese [cytosol] + 7e-06 Molybdate [cytosol] + 0.013894 Two disacharide linked murein units, pentapeptide crosslinked tetrapeptide (A2pm->D-ala) (middle of chain) [periplasm] + 0.001831 Nicotinamide adenine dinucleotide [cytosol] + 0.000447 Nicotinamide adenine dinucleotide phosphate [cytosol] + 0.013013 Ammonium [cytosol] + 0.000323 Nickel [cytosol] + 0.017868 Phosphatidylethanolamine (dihexadecanoyl, n-C16:0) [cytosol] + 0.045946 Phosphatidylethanolamine (dihexadecanoyl, n-C16:0) [periplasm] + 0.054154 Phosphatidylethanolamine (dihexadec-9enoyl, n-C16:1) [cytosol] + 0.02106 Phosphatidylethanolamine (dihexadec-9enoyl, n-C16:1) [periplasm] + 0.185265 L-Phenylalanine [cytosol] + 0.000223 Protoheme [cytosol] + 0.221055 L-Proline [cytosol] + 0.000223 Pyridoxal 5'-phosphate [cytosol] + 0.000223 Riboflavin [cytosol] + 0.215792 L-Serine [cytosol] + 0.000223 Siroheme [cytosol] + 0.004338 Sulfate [cytosol] + 0.000223 5,6,7,8-Tetrahydrofolate [cytosol] + 0.000223 Thiamine diphosphate [cytosol] + 0.253687 L-Threonine [cytosol] + 0.056843 L-Tryptophan [cytosol] + 0.137896 L-Tyrosine [cytosol] + 5.5e-05 Undecaprenyl diphosphate [cytosol] + 0.144104 UTP [cytosol] + 0.423162 L-Valine [cytosol] + 0.000341 Zinc [cytosol] => 53.95 ADP [cytosol] + 53.95 H+ [cytosol] + 53.9457 Phosphate [cytosol] + 0.773903 Diphosphate [cytosol] | several | - | - | -
ATPM: ATP maintenance requirement | ATP + H2O => ADP + H+ + Phosphate | cytosol | 3.6.1.5, 3.6.3.34, 3.6.3.20, 3.6.3.53, 3.6.3.8, 3.6.3.32, 3.6.4.12, 3.6.3.48, 3.6.3.40, 3.6.3.9, 3.6.3.23, 3.6.3.22, 3.6.3.54, 3.6.3.1, 3.6.1.8, 3.6.3.29, 3.6.3.17, 3.6.3.50, 3.6.3.39, 3.6.3.19, 3.6.3.4, 3.6.3.35, 3.6.3.16, 3.6.4.4, 3.6.3.37, 3.6.4.8, 3.6.3.31, 3.6.3.6, 3.6.4.5, 3.6.3.52, 3.6.3.2, 3.6.3.14, 3.6.3.51, 3.6.3.25, 3.6.3.38, 3.6.3.33, 3.6.3.43, 3.6.4.10, 3.6.4.13, 3.6.3.3, 3.6.3.10, 3.6.3.24, 3.6.3.44, 3.6.3.15, 3.6.3.5, 3.6.1.3, 3.6.1.15, 3.6.4.2, 3.6.4.3, 3.6.3.42, 3.6.3.11, 3.6.3.28, 3.6.3.30, 3.6.4.1, 3.6.4.11, 3.6.3.47, 3.6.4.6, 3.6.3.36, 3.6.3.21, 3.6.3.12, 3.6.3.18, 3.6.3.26, 3.6.3.27, 3.6.3.7, 3.6.4.9, 3.6.4.7, 3.6.3.46, 3.6.3.41, 3.6.3.49 | - | -
NTP1: Nucleoside-triphosphatase (ATP) | ATP + H2O => ADP + H+ + Phosphate | cytosol | 3.6.1.5, 3.6.3.34, 3.6.3.20, 3.6.3.53, 3.6.3.8, 3.6.3.32, 3.6.4.12, 3.6.3.48, 3.6.3.40, 3.6.3.9, 3.6.3.23, 3.6.3.22, 3.6.3.54, 3.6.3.1, 3.6.1.8, 3.6.3.29, 3.6.3.17, 3.6.3.50, 3.6.3.39, 3.6.3.19, 3.6.3.4, 3.6.3.35, 3.6.3.16, 3.6.4.4, 3.6.3.37, 3.6.4.8, 3.6.3.31, 3.6.3.6, 3.6.4.5, 3.6.3.52, 3.6.3.2, 3.6.3.14, 3.6.3.51, 3.6.3.25, 3.6.3.38, 3.6.3.33, 3.6.3.43, 3.6.4.10, 3.6.4.13, 3.6.3.3, 3.6.3.10, 3.6.3.24, 3.6.3.44, 3.6.3.15, 3.6.3.5, 3.6.1.3, 3.6.1.15, 3.6.4.2, 3.6.4.3, 3.6.3.42, 3.6.3.11, 3.6.3.28, 3.6.3.30, 3.6.4.1, 3.6.4.11, 3.6.3.47, 3.6.4.6, 3.6.3.36, 3.6.3.21, 3.6.3.12, 3.6.3.18, 3.6.3.26, 3.6.3.27, 3.6.3.7, 3.6.4.9, 3.6.4.7, 3.6.3.46, 3.6.3.41, 3.6.3.49 | hscC [ECDH1ME8569_0619] or rsgA [ECDH1ME8569_4021] | -